Pseudouridines are found in virtually all ribosomal RNAs but their function is unknown. There are four to eight times more pseudouridines in eukaryotes than in eubacteria.
Pseudouridine is a nucleoside that is formed post-transcriptionally in RNAs such as tRNAs, ribosomal RNAs, and small RNAs, where it represents one of the main non-classical nucleosides.

Pseudouridine can be used by Escherichia coli as a source of uracil for a strain deficient in pyrimidine synthesis (uridine auxotroph). Pseudouridine was shown to be phosphorylated in E. coli extracts by a kinase to pseudouridine 5'-phosphate, which is hydrolyzed to ribose 5-phosphate and uracil. Neither of these enzymes has been identified earlier, so this Subsystem is based on the resent work of Van Schaftingen's group -See ref.1 -identifying pseudouridine-metabolizing enzymes in E.coli.

The first enzyme, coded by the gene yeiC, specifically phosphorylates pseudouridine to pseudouridine 5'-phosphate. Accordingly, yeiC– mutants are unable to metabolize pseudouridine, in contrast to wild-type E. coli UTI89. The second enzyme, encoded by the gene yeiN belonging to the same operon as yeiC, catalyzes the conversion of pseudouridine 5'-phosphate to uracil and ribose 5-phosphate in a divalent cation-dependent manner. Remarkably, the glycosidic C-C bond of pseudouridine is cleaved in the course of this reaction, indicating that YeiN is the first molecularly identified enzyme able to hydrolyze a glycosidic C-C bond. Though this reaction is easily reversible, the association of YeiN with pseudouridine kinase indicates that it serves physiologically to metabolize pseudouridine 5'-phosphate rather than to form it. YeiN is homologous to Thermotoga maritima IndA, a protein with a new fold, which we now show to act also as a pseudouridine-5'-phosphate glycosidase. Data base mining indicates that most eukaryotes possess homologues of pseudouridine kinase and pseudouridine-5'-phosphate glycosidase and that these are most often associated in a single bifunctional protein. The gene encoding this bifunctional protein is absent from the genomes of man and other mammals, indicating that the capacity for metabolizing pseudouridine has been lost late in evolution.

===REFERENCES:=============

1. Preumont A, Snoussi K, Stroobant V, Collet JF, Van Schaftingen E. Molecular identification of pseudouridine-metabolizing enzymes. J Biol Chem. 2008 Sep 12;283(37):25238-46. PMID: 18591240

These are the curators' notes on the SEED subsystem Pseudouridine Metabolism.